Receptor: Sirpa
Organism: Mus musculus
Protein name: Tyrosine-protein phosphatase non-receptor type substrate 1

Ligands in cell-cell communication lists:
- Cd47 (Leukocyte surface antigen CD47): listed by Baccin 2020, ConnectomeDB2025, LIANA mouse consensus; membrane ligand; curators' verdict: correct; PMID 10572074, 29777034
- Sftpd (Pulmonary surfactant-associated protein D): listed by CellTalkDB, ConnectomeDB2025, LIANA mouse consensus; inferred from the human pair; PMID 18420961, 14531999, 22511785
- Cga (Glycoprotein hormones alpha chain): listed by Cain 2020, OmniPath ligrecextra
- Sftpa1 (Pulmonary surfactant-associated protein A): listed by CellTalkDB, ConnectomeDB2025; inferred from the human pair; PMID 18420961, 14531999
- Vegfa (Vascular endothelial growth factor A, long form): listed by Cain 2020, LIANA mouse consensus
- Vwf (von Willebrand factor): listed by Cain 2020, LIANA mouse consensus
- B7ZN28: listed by OmniPath ligrecextra
- Csf1 (Macrophage colony-stimulating factor 1): listed by LIANA mouse consensus
- E9QPU1: listed by OmniPath ligrecextra; PMID 32196115
- G3X9G6: listed by OmniPath ligrecextra
- Papln (Papilin): listed by Cain 2020
- Q80YQ1: listed by OmniPath ligrecextra